Drug: Hydroxychloroquine sulfate (JAN/USP)
KEGG drug D02114
Also called: Plaquenil (TN)

Properties:
* Formula: C18H26ClN3O. H2SO4
* Exact mass: 433.1438
* Mol weight: 433.95

Efficacy:
* Antimalarial

Diseases:
* Malaria
* Discoid lupus erythematosus
* Systemic lupus erythematosus
* Rheumatoid arthritis

Metabolism:
* Enzyme: CYP2C8, CYP3A4

Class:
* Metabolizing enzyme substrate
* DG02918  CYP2C8 substrate
* DG01633  CYP3A/CYP3A4 substrate
* DG02913  CYP3A4 substrate

Products:
* HYDROXYCHLOROQUINE (Chartwell RX), HYDROXYCHLOROQUINE SULFATE (A-S Medication Solutions), HYDROXYCHLOROQUINE SULFATE (A-S Medication Solutions), HYDROXYCHLOROQUINE SULFATE (A-S Medication Solutions), HYDROXYCHLOROQUINE SULFATE (A-S Medication Solutions), HYDROXYCHLOROQUINE SULFATE (A-S Medication Solutions), HYDROXYCHLOROQUINE SULFATE (A-S Medication Solutions), HYDROXYCHLOROQUINE SULFATE (Accord Healthcare), HYDROXYCHLOROQUINE SULFATE (American Health Packaging), HYDROXYCHLOROQUINE SULFATE (Amneal Pharmaceuticals NY LLC), HYDROXYCHLOROQUINE SULFATE (Amneal Pharmaceuticals NY LLC), HYDROXYCHLOROQUINE SULFATE (Aphena Pharma Solutions - Tennessee), HYDROXYCHLOROQUINE SULFATE (Aphena Pharma Solutions - Tennessee), HYDROXYCHLOROQUINE SULFATE (Asclemed USA), HYDROXYCHLOROQUINE SULFATE (Asclemed USA), HYDROXYCHLOROQUINE SULFATE (Aurobindo Pharma Limited), HYDROXYCHLOROQUINE SULFATE (AvPAK), HYDROXYCHLOROQUINE SULFATE (Bryant Ranch Prepack), HYDROXYCHLOROQUINE SULFATE (Bryant Ranch Prepack), HYDROXYCHLOROQUINE SULFATE (Bryant Ranch Prepack), HYDROXYCHLOROQUINE SULFATE (Bryant Ranch Prepack), HYDROXYCHLOROQUINE SULFATE (Bryant Ranch Prepack), HYDROXYCHLOROQUINE SULFATE (Bryant Ranch Prepack), HYDROXYCHLOROQUINE SULFATE (Bryant Ranch Prepack), HYDROXYCHLOROQUINE SULFATE (Cardinal Health 107), HYDROXYCHLOROQUINE SULFATE (Cardinal Health 107), HYDROXYCHLOROQUINE SULFATE (Coupler LLC), HYDROXYCHLOROQUINE SULFATE (Creekwood Pharmaceuticals LLC), HYDROXYCHLOROQUINE SULFATE (Dr. Reddy's Laboratories), HYDROXYCHLOROQUINE SULFATE (Ipca Laboratories Limited), HYDROXYCHLOROQUINE SULFATE (Laurus Labs Limited), HYDROXYCHLOROQUINE SULFATE (Major Pharmaceuticals), HYDROXYCHLOROQUINE SULFATE (NCS HealthCare of KY), HYDROXYCHLOROQUINE SULFATE (Northstar Rx LLC.), HYDROXYCHLOROQUINE SULFATE (NuCare Pharmaceuticals), HYDROXYCHLOROQUINE SULFATE (Preferred Pharmaceuticals), HYDROXYCHLOROQUINE SULFATE (Quallent Pharmaceuticals Health LLC), HYDROXYCHLOROQUINE SULFATE (Rising Pharma Holdings), HYDROXYCHLOROQUINE SULFATE (Sun Pharmaceutical Industries), HYDROXYCHLOROQUINE SULFATE (Teva Pharmaceuticals USA), HYDROXYCHLOROQUINE SULFATE (Zydus Lifesciences Limited), HYDROXYCHLOROQUINE SULFATE (Zydus Pharmaceuticals USA)

Classification:
* Anatomical Therapeutic Chemical (ATC) classification > P ANTIPARASITIC PRODUCTS, INSECTICIDES AND REPELLENTS > P01 ANTIPROTOZOALS > P01B ANTIMALARIALS > P01BA Aminoquinolines > P01BA02 Hydroxychloroquine
* USP drug classification > Antiparasitics > Antiprotozoals > Hydroxychloroquine
* Therapeutic category of drugs in Japan > 3  Agents affecting metabolism > 39  Other agents affecting metabolism > 399  Miscellaneous > 3999  Others
* Drug groups > Metabolizing enzyme substrate > DG02918  CYP2C8 substrate > DG01015  Hydroxychloroquine
* Drug groups > Metabolizing enzyme substrate > DG01633  CYP3A/CYP3A4 substrate > DG02913  CYP3A4 substrate > DG01015  Hydroxychloroquine
* Antimicrobials > Antiparasitics > Antmalarials > Aminoquinoline
* New drug approvals in Japan [br08318.html] > Drugs with new active ingredients
* Drug metabolizing enzymes and transporters [br08309.html] > Drug metabolizing enzymes

Comment:
* Aminoquinoline derivative
* Therapeutic category: 3999
* ATC code: P01BA02
* Chemical structure group: DG01015
* Product (DG01015): D02114<JP/US>

Cross-references:
* CAS: 747-36-4
* PubChem: 7849175
* LigandBox: D02114
* NIKKAJI: J244.815G
